ADGRL2
Organism: Homo sapiens
Identifier: O95490
Protein name: Adhesion G protein-coupled receptor L2

Regulation collected from pathway and interaction resources:
1. FLRT3 (Leucine-rich repeat transmembrane protein FLRT3) acts on ADGRL2 [CellChatDB, CellPhoneDB, ICELLNET; PMID 25728924, 27091502, 34022279, 35907405, 24273166]
2. TENM1 (Teneurin-1) acts on ADGRL2 [CellChatDB, CellPhoneDB, ICELLNET; PMID 25728924, 27091502, 34022279, 35907405, 24273166]
3. TENM2 (Teneurin-2) acts on ADGRL2 [CellChatDB, CellPhoneDB, ICELLNET; PMID 25728924, 27091502, 34022279, 35907405, 24273166]
4. TENM3 (Teneurin-3) acts on ADGRL2 [CellChatDB, CellPhoneDB, ICELLNET; PMID 25728924, 27091502, 34022279, 35907405, 24273166]
5. TENM4 (Teneurin-4) acts on ADGRL2 [CellChatDB, CellPhoneDB, ICELLNET; PMID 25728924, 27091502, 34022279, 35907405, 24273166]
6. FLRT1 (Leucine-rich repeat transmembrane protein FLRT1) acts on ADGRL2 [CellChatDB; PMID 25728924, 27091502, 34022279, 35907405]
7. FLRT2 (Leucine-rich repeat transmembrane protein FLRT2) acts on ADGRL2 [CellChatDB; PMID 25728924, 27091502, 34022279, 35907405]
8. FLRT3+TENM2 complex acts on ADGRL2 [CellChatDB, CellPhoneDB; PMID 25728924, 27091502, 34022279, 35907405]
9. SHANK1 (SH3 and multiple ankyrin repeat domains protein 1) acts on ADGRL2 [CellTalkDB, DOMINO, Fantom5, HPRD, Ramilowski2015, SPIKE, iTALK; PMID 10964907]
10. SHANK2 (SH3 and multiple ankyrin repeat domains protein 2) acts on ADGRL2 [Cellinker, HPRD; PMID 10964907]
11. TP53 (Cellular tumor antigen p53) regulates transcription of ADGRL2 [PAZAR, ReMap, DoRothEA confidence B; PMID 21394211]

Intercellular roles and location: adhesion, cell adhesion, cell surface, extracellular, matrix adhesion, plasma membrane, plasma membrane transmembrane, receptor, transmembrane